Category: GTR/RAG GTP-binding protein
Organism: Homo sapiens
Source: UniProt family, family

Members (4):
1. RRAGA, RRAGB, RRAGC, RRAGD